A compound

Properties
- Formula: C17H21NO4S4
- Exact mass: 431.0353
- Mol weight: 431.62

Classification
- Pesticides > Pesticides > Insecticides > Nereistoxin insecticides

This compound is Bensultap.
KEGG compound C18563

Cross-references
- CAS: 17606-31-4
- PubChem: 124489237
- ChEBI: 39188
